Reaction: eicosanoyl-CoA (MNXM1103962) + NADP(+) (MNXM5) = (2E)-eicosenoyl-CoA (MNXM163905) + H(+) (MNXM1) + NADPH (MNXM738702)
Mass and charge balanced.
Compounds:
- eicosanoyl-CoA (MNXM1103962; chebi:57380), C41H70N7O17P3S, charge -4, SMILES CCCCCCCCCCCCCCCCCCCC(=O)SCCNC(=O)CCNC(=O)[C@H](O)C(C)(C)COP(=O)([O-])OP(=O)([O-])OC[C@H]1O[C@@H](N2C=NC3=C2N=CN=C3N)[C@H](O)[C@@H]1OP(=O)([O-])[O-]
- NADP(+) (MNXM5; chebi:58349), C21H25N7O17P3, charge -3, SMILES NC(=O)C1=CC=C[N+]([C@@H]2O[C@H](COP(=O)([O-])OP(=O)([O-])OC[C@H]3O[C@@H](N4C=NC5=C4N=CN=C5N)[C@H](OP(=O)([O-])[O-])[C@@H]3O)[C@@H](O)[C@H]2O)=C1
- (2E)-eicosenoyl-CoA (MNXM163905; chebi:74691), C41H68N7O17P3S, charge -4, SMILES CCCCCCCCCCCCCCCCC/C=C/C(=O)SCCNC(=O)CCNC(=O)[C@H](O)C(C)(C)COP(=O)([O-])OP(=O)([O-])OC[C@H]1O[C@@H](N2C=NC3=C2N=CN=C3N)[C@H](O)[C@@H]1OP(=O)([O-])[O-]
- H(+) (MNXM1; mnx:PROTON), H, charge 1, SMILES [H+]
- NADPH (MNXM738702; chebi:57783), C21H26N7O17P3, charge -4, SMILES NC(=O)C1=CN([C@@H]2O[C@H](COP(=O)([O-])OP(=O)([O-])OC[C@H]3O[C@@H](N4C=NC5=C4N=CN=C5N)[C@H](OP(=O)([O-])[O-])[C@@H]3O)[C@@H](O)[C@H]2O)C=CC1

The same reaction in each source database:
- BiGG: Nicotinamide adenine dinucleotide phosphate + Arachidyl coenzyme A = H+ + Nicotinamide adenine dinucleotide phosphate - reduced + Trans-eicos-2-enoyl-CoA
- MetaCyc: arachidoyl-CoA + NADP+ <= (2E)-icos-2-enoyl-CoA + NADPH + H+
- Rhea: (2E)-eicosenoyl-CoA + NADPH + H(+) = eicosanoyl-CoA + NADP(+)
- ModelSEED: NADP + Icosanoyl-CoA = NADPH + H+ + (2E)-arachidoenoyl-CoA
- VMH: h + Nicotinamide adenine dinucleotide phosphate - reduced + trans-eicos-2-enoyl-CoA => Nicotinamide adenine dinucleotide phosphate + arachidyl coenzyme A

Names: RE0568; trans-arachidon-2-enoyl-CoA reductase; RXN-13306.c; RXN-13306.r; very-long-chain enoyl-CoA reductase
EC numbers: 1.3.1.-; 1.3.1.93 (very-long-chain enoyl-CoA reductase)
Source identifiers: BiGG RE0568C, MetaCyc RXN-13306, Rhea 39179, ModelSEED rxn19046, ModelSEED rxn23567, VMH RE0568C
MetaNetX MNXR103453
